Curated chemical-gene interactions, Comparative Toxicogenomics Database
Organism: Macaca fascicularis

The compound results in increased secretion of protein:
- CSF2, IL15 (PMID 29772762)

The compound results in decreased secretion of protein:
- IL12B (PMID 29772762)

Effects on cell and tissue processes:
- the compound results in increased type I interferon production, in Serum (PMID 29772762)
- [the compound results in increased type I interferon production] which results in increased viral life cycle, in Serum (PMID 29772762)
- the compound results in decreased viral life cycle, in Macrophages, Cells, Cultured (PMID 29772762)

Compound: Chloroquine (MeSH D002738)
